RHEA:52704: UMP + H2O = D-ribose 5-phosphate + uracil

Participants:
- UMP [uridine 5'-monophosphate(2−)]: CHEBI:57865; formula C9H11N2O9P, charge -2; SMILES O=c1ccn([C@@H]2O[C@H](COP(=O)([O-])[O-])[C@@H](O)[C@H]2O)c(=O)[nH]1
- H2O [water]: CHEBI:15377; formula H2O, charge 0; SMILES O
- D-ribose 5-phosphate [D-ribofuranose 5-phosphate(2−)]: CHEBI:78346; formula C5H9O8P, charge -2; SMILES O=P([O-])([O-])OC[C@H]1OC(O)[C@H](O)[C@@H]1O
- uracil: CHEBI:17568; formula C4H4N2O2, charge 0; SMILES O=c1cc[nH]c(=O)[nH]1
Reaction SMILES (left to right): O=C1C=CN([C@@H]2O[C@H](COP(=O)([O-])[O-])[C@@H](O)[C@H]2O)C(=O)N1.[H]O[H]>>O=P([O-])([O-])OC[C@H]1OC(O)[C@H](O)[C@@H]1O.O=C1C=CNC(=O)N1
Status: approved, chemically balanced.
Gene Ontology function: GO:0047405 pyrimidine-5'-nucleotide nucleosidase activity
Specific form of: a pyrimidine ribonucleoside 5'-phosphate + H2O = a pyrimidine nucleobase + D-ribose 5-phosphate (RHEA:13425)

Enzymes curated in Swiss-Prot (4 proteins, 4 organisms):
- Escherichia coli (strain K12): ppnN, Pyrimidine/purine nucleotide 5'-monophosphate nucleosidase (P0ADR8; experimental; PMID:27941785)
- Escherichia coli O157:H7: ppnN, Pyrimidine/purine nucleotide 5'-monophosphate nucleosidase (P0ADS0; by similarity)
- Escherichia coli O6:H1 (strain CFT073 / ATCC 700928 / UPEC): ppnN, Pyrimidine/purine nucleotide 5'-monophosphate nucleosidase (P0ADR9; by similarity)
- Shigella flexneri: ppnN, Pyrimidine/purine nucleotide 5'-monophosphate nucleosidase (P0ADS1; by similarity)

Literature: PMID:27941785
